Reaction: dTMP (MNXM257) [side 1] = dTMP (MNXM257) [side 2]
Mass and charge balanced. Transport between compartments.

The same reaction in each source database:
- BiGG: DTMP C10H13N2O8P [periplasm] = DTMP C10H13N2O8P [extracellular]
- BiGG: DTMP C10H13N2O8P [model boundary] = DTMP C10H13N2O8P [extracellular]
- BiGG: DTMP C10H13N2O8P [lysosome] = DTMP C10H13N2O8P [cytosol]
- BiGG: DTMP C10H13N2O8P [mitochondrion] = DTMP C10H13N2O8P [cytosol]
- ModelSEED: dTMP [inside] = dTMP [outside]
- ModelSEED: dTMP [outside] = dTMP [inside]
- VMH: dTMP [cytosol] => dTMP [lysosome]
- VMH: dTMP [cytosol] => dTMP [mitochondrion]

Names: DTMP transport via diffusion (extracellular to periplasm); DTMP exchange; HMR 7724; Facilitated diffusion; dTMP transport via diffusion (extracellular to periplasm); DTMPtex; dTMP transport via diffusion; TRANS-RXNAVI-26378.ce.brachyexp.TMP_TMP

Source identifiers: BiGG DTMPtex, BiGG EX_dtmp_e, BiGG HMR_7724, BiGG r1117, ModelSEED rxn08374, ModelSEED rxn29339, VMH HMR_7724, VMH r1117
MetaNetX MNXR97806
